Cyanoamino acid metabolism in Saccharomyces cerevisiae S288C
Subsystem of Smallbone2013 - Yeast metabolic model with modular rate law, merged with Pritchard 2002 (BioModels BIOMD0000000473), a genome-scale metabolic model of Saccharomyces cerevisiae S288C. It holds 1 reaction.
The model assigns no subsystems; reactions are grouped by the KEGG pathway of their KEGG reaction, so a group may be only a fragment of its pathway.

reaction | equation | compartment | EC | gene rule | PMID
glycine hydroxymethyltransferase | 5,10-methylenetetrahydrofolate + L-glycine <-> L-serine + THF | cell | - | - | -